Epoxysqualene Biosynthesis (SMP0012042, PW012903)

Organism: Arabidopsis thaliana
Category: Metabolite Pathway / Metabolic

Summary:
Epoxysqualene biosynthesis is a pathway that begins in the chloroplast and finishes on the cytosolic side of the endoplasmic reticulum (coloured dark green in the image) by which isopentenyl diphosphate becomes 2,3-epoxisqualene, an intermediate in the synthesis of the cell membrane sterol precursor cycloartenol . First, isopentenyl diphosphate isomerase catalyzes the reversible synthesis of dimethylallyl diphosphate from isopentenyl diphosphate. This enzyme requires FAD, NAD(P)H, and a divalent cation (e.g. magnesium) as cofactors. Second, geranylpyrophosphate uses magnesium ion as a cofactor to convert dimethylallyl diphosphate into geranyl diphosphate. Third, (2E,6E)-farnesyl diphosphate synthase catalyzes the conversion of geranyl diphosphate into farnesyl diphosphate. Farnesyl diphosphate then must be transported out of the chloroplast and into the cytosol via a predicted farnesyl diphosphate transporter. Fourth, squalene synthase uses a magnesium or manganese ion as a cofactor to catalyze the conversion of two farnesyl diphosphates into squalene. Fifth, squalene monooxygenase uses FAD as a cofactor to catalyze the conversion of squalene into 2,3-epoxisqualene.

Steps:
1. Isopentenyl pyrophosphate <=> Dimethylallylpyrophosphate; catalysed by isopentenyl diphosphate isomerase (IPP1); EC 5.3.3.2; in Chloroplast
2. Isopentenyl pyrophosphate + Dimethylallylpyrophosphate <=> Geranyl-PP + Pyrophosphate; catalysed by geranylpyrophosphate synthase (GPS1); EC 2.5.1.1; in Chloroplast
3. Isopentenyl pyrophosphate + Geranyl-PP => Farnesyl pyrophosphate + Pyrophosphate; catalysed by (2E,6E)-farnesyl diphosphate synthase (FPS1); EC 2.5.1.10; in Chloroplast
4. Transport: Farnesyl pyrophosphate [Chloroplast] => Farnesyl pyrophosphate [Cytosol]; transporter: farnesyl diphosphate transporter (?)
5. 2 Farnesyl pyrophosphate + Hydrogen Ion + NADH => Squalene + NAD + 2 Pyrophosphate; catalysed by squalene synthase 1 (SQS1); EC 2.5.1.21; in Endoplasmic Reticulum
6. Squalene + Oxygen + [Reduced NADPH---hemoprotein reductase] => (S)-2,3-Epoxysqualene + [Oxidized NADPH---hemoprotein reductase] + Water; catalysed by squalene monooxygenase 1 (XF1); EC 1.14.14.17; in Endoplasmic Reticulum

Linked pathways:
Mevalonate Pathway via Isopentenyl pyrophosphate

Proteins:
farnesyl diphosphate transporter (?, Z0Z000); squalene monooxygenase 1 (XF1, Q9SM02); geranylpyrophosphate synthase (GPS1, Q5HZ00); isopentenyl diphosphate isomerase (IPP1, Q38929); squalene synthase 1 (SQS1, P53799); (2E,6E)-farnesyl diphosphate synthase (FPS1, Q09152)

Metabolites:
(S)-2,3-Epoxysqualene; Dimethylallylpyrophosphate; Farnesyl pyrophosphate; Geranyl-PP; Hydrogen Ion; Isopentenyl pyrophosphate; NAD; NADH; Oxygen; Pyrophosphate; Squalene; Water; [Oxidized NADPH---hemoprotein reductase]; [Reduced NADPH---hemoprotein reductase]

References:
PMID 8631820, PMID 17426032, PMID 9484444, PMID 9330910, PMID 27862469, PMID 11069698, PMID 15653808, PMID 10617197, PMID 9182568, PMID 10048488, PMID 7892265, PMID 9363754